Reaction: UDP (MNXM1102128) + H(+) (MNXM1) + 2',3,4,4',6'-pentahydroxychalcone 4'-O-beta-D-glucoside (MNXM4767) = UDP-alpha-D-glucose (MNXM1364019) + 2',3,4,4',6'-pentahydroxychalcone (MNXM1371365)
Mass and charge balanced.
Compounds:
- UDP (MNXM1102128; chebi:58223), C9H11N2O12P2, charge -3, SMILES O=C1C=CN([C@@H]2O[C@H](COP(=O)([O-])OP(=O)([O-])[O-])[C@@H](O)[C@H]2O)C(=O)N1
- H(+) (MNXM1; mnx:PROTON), H, charge 1, SMILES [H+]
- 2',3,4,4',6'-pentahydroxychalcone 4'-O-beta-D-glucoside (MNXM4767; chebi:77622), C21H21O11, charge -1, SMILES O=C(/C=C/C1=CC=C(O)C(O)=C1)C1=C(O)C=C(O[C@@H]2O[C@H](CO)[C@@H](O)[C@H](O)[C@H]2O)C=C1[O-]
- UDP-alpha-D-glucose (MNXM1364019; chebi:58885), C15H22N2O17P2, charge -2, SMILES O=C1C=CN([C@@H]2O[C@H](COP(=O)([O-])OP(=O)([O-])O[C@H]3O[C@H](CO)[C@@H](O)[C@H](O)[C@H]3O)[C@@H](O)[C@H]2O)C(=O)N1
- 2',3,4,4',6'-pentahydroxychalcone (MNXM1371365; chebi:77621), C15H11O6, charge -1, SMILES O=C(C=CC1=CC=C(O)C(O)=C1)C1=C(O)C=C(O)C=C1[O-]

The same reaction in each source database:
- Rhea: 2',3,4,4',6'-pentahydroxychalcone + UDP-alpha-D-glucose = 2',3,4,4',6'-pentahydroxychalcone 4'-O-beta-D-glucoside + UDP + H(+)

Names: chalcone 4'-O-glucosyltransferase
EC numbers: 2.4.1.286 (chalcone 4'-O-glucosyltransferase)
Source identifiers: Rhea 34295
MetaNetX MNXR197582
